Pathway figure: Critical roles of SIRT3/4/5 in CRC metabolism, apoptosis, and therapeutic resistance highlight their potential as therapeutic targets
Paper: Research progress on sirtuin family genes in colorectal cancer. Tong Liu, et al. Front Oncol. 2025;15(NA). PMC12500561, F2
Possible Homo sapiens genes, matched automatically to the figure's text: SIRT3, SHMT2, PTEN, PINK1, LDHA, SIRT4, CDH1, GSK3B, SIRT5, LDHB, SDHA, CS

Caption: The critical roles of SIRT3/4/5 in CRC metabolism, apoptosis, and therapeutic resistance highlight their potential as therapeutic targets. (A) SIRT3 reduces CRC cell proliferation and tumour growth by deacetylating SHMT2 at the K95 site. δVB downregulates SIRT3, induces mitophagy, and triggers apoptosis via the PINK1/Parkin/LC3B axis. SIRT3 regulates metabolic reprogramming via PPAR-α, PPAR-γ, and PPAR-δ. (B) mTORC1 regulates glutamine metabolism by inhibiting SIRT4 to control GDH activity. SIRT4-dependent glutaminase suppresses proliferation, migration, and invasion through the AKT/GSK3β/CyclinD1 pathway. SIRT4 inhibition increases the sensitivity of CRC cells to the chemotherapeutic drug 5-FU by arresting the cell cycle. (C) SIRT5 directly interacts with GLUD1, leading to its deglutarylation and activation, thereby promoting proliferation. SIRT5 induces LDHB deacetylation at the K329 site, increasing LDHB enzyme activity to regulate autophagy, apoptosis, and proliferation in CRC cells. SIRT5 demalonylates and inactivates SDHA, causing the accumulation of the oncometabolite succinate. Succinate binds to and activates the reactive oxygen species (ROS)-scavenging enzyme TrxR2, conferring resistance to chemotherapy. Legend: Red upwards arrows: Upregulation or activation of the target. Red downwards arrows: Downregulation or inhibition of the target. Black arrows: Promotion or activation. Red blunt ends: Inhibition
